Rilpivirine Metabolism Pathway (SMP0125377)

Organism: Homo sapiens
Category: Metabolite Pathway / Metabolic

Proteins
Solute carrier family 22 member 1 (SLC22A1, O15245); Canalicular multispecific organic anion transporter 2 (ABCC3, O15438); Cytochrome P450 3A4 (CYP3A4, P08684); UDP-glucuronosyltransferase 1-4 (UGT1A4, P22310); UDP-glucuronosyltransferase 1-1 (UGT1A1, P22309)

Compounds and other labels in the diagram
Flavin Mononucleotide; FMNH2; Glucuronide; Hydrogen Ion; Oxygen; Rilpivirine; Uridine 5'-diphosphate; Uridine diphosphate glucuronic acid; Water

References
PMID 29126136, PMID 11181494, PMID 3460094, PMID 3267210, PMID 1898728, PMID 1339448, PMID 11434514, PMID 29706351, PMID 11147971, PMID 10827079, PMID 15489334, PMID 16541075